MNXR115639: long-chain-fatty-acid--protein ligase

Reaction: diphosphate (MNXM11) + a [LuxE]-S-(long-chain fatty acyl)-L-cysteine (MNXM164440) + AMP (MNXM728294) = a [LuxE]-L-cysteine (MNXM148892) + ATP (MNXM3) + a long-chain fatty acid (MNXM726854)
Not balanced or not checked.
Compounds:
- diphosphate (MNXM11; chebi:33019), HO7P2, charge -3, SMILES [H]OP(=O)([O-])OP(=O)([O-])[O-]
- a [LuxE]-S-(long-chain fatty acyl)-L-cysteine (MNXM164440; metacycM:LuxE-long-chain-fatty-acyl-L-cysteine), C16H28NO2S*3, charge 0, SMILES [*]CCCCCCCCCCCCC(=O)SC[C@H](N[*])C([*])=O
- AMP (MNXM728294; chebi:456215), C10H12N5O7P, charge -2, SMILES NC1=NC=NC2=C1N=CN2[C@@H]1O[C@H](COP(=O)([O-])[O-])[C@@H](O)[C@H]1O
- a [LuxE]-L-cysteine (MNXM148892; metacycM:Acyl-protein-synthetase), C3H5NOS*2, charge 0, SMILES [*]N[C@@H](CS)C([*])=O
- ATP (MNXM3; chebi:30616), C10H12N5O13P3, charge -4, SMILES NC1=NC=NC2=C1N=CN2[C@@H]1O[C@H](COP(=O)([O-])OP(=O)([O-])OP(=O)([O-])[O-])[C@@H](O)[C@H]1O
- a long-chain fatty acid (MNXM726854; metacycM:Long-Chain-Fatty-Acids), C13H24O2*, charge -1, SMILES [*]CCCCCCCCCCCCC(=O)[O-]
EC numbers: 6.2.1.19 (long-chain-fatty-acid--protein ligase)

The same reaction in each source database:
- MetaCyc 6.2.1.19-RXN: a [LuxE]-L-cysteine + a long-chain fatty acid + ATP => a [LuxE]-S-(long-chain fatty acyl)-L-cysteine + diphosphate + AMP
